MNXR103730: RE2851

Reaction: 5 superoxide + 3 (4Z,7Z,10Z,13Z,16Z,19Z)-docosahexaenoate = 3 17-peroxy-docosahexaenoate + 4 H2O
Not balanced or not checked.
Compounds:
- superoxide (MNXM1107906; chebi:18421), O2, charge -1, SMILES [O][O-]
- (4Z,7Z,10Z,13Z,16Z,19Z)-docosahexaenoate (MNXM7161; chebi:77016), C22H31O2, charge -1, SMILES CC/C=C\C/C=C\C/C=C\C/C=C\C/C=C\C/C=C\CCC(=O)[O-]
- 17-peroxy-docosahexaenoate (MNXM164067; biggM:CE6435), C22H31O4, charge -1, SMILES CC/C=C/CC(/C=C/C=C/C/C=C/C/C=C/C/C=C/CCC(=O)[O-])OO
- H2O (WATER; mnx:WATER), H2O, charge 0, SMILES [H]O[H]

The same reaction in each source database:
- BiGG RE2851C (RE2851): 4 H2O H2O + 3 17-peroxy-docosahexaenoate = 5 H+ + 5 Superoxide anion + 3 Cervonic acid, C22:6 n-3
- VMH RE2851C: 5 h + 5 superoxide + 3 cervonic acid, C22:6 n-3 => 4 Water + 3 17-peroxy-docosahexaenoate
